MNXR164976: reaction in the MetaNetX namespace

Reaction: a [histone H3] N6-methyl-L-lysine-79 (MNXM1089751) + formaldehyde (MNXM1364673) + CO2 (MNXM13) + succinate (MNXM25) = a [histone H3] N6,N6-dimethyl-L-lysine-79 (MNXM1089752) + 2-oxoglutarate (MNXM1368744) + O2 (MNXM735438)
Mass and charge balanced.

The same reaction in each source database:
- MetaCyc RXN-20632: a [histone H3] N6,N6-dimethyl-L-lysine-79 + 2-oxoglutarate + dioxygen => a [histone H3] N6-methyl-L-lysine-79 + formaldehyde + succinate + CO2
